Candidate Homo sapiens genes, from OCR of the figure and alias matching: ZNF155, CTSH, HLA-DMA, LTA, ZNF221, ZNF34, CHUK, PYCARD, RORA, TEC, ZNF223, SLAMF6, SLAMF7, BATF, CEACAM1, ULBP3, GPR183, IL23A, BIRC3, JAK3, IL23R, SLAMF1, CD48, ERAP2, TFRC, HAVCR2, CD274, TNFAIP3, PTPRC, SASH3, SPN, IKBKE, CD80, LILRB4, HLA-DMB, TLR4, OAS1, HLA-DQB1, STAT1, OAS2, SAMSN1, CD79A, HLA-DPB1, SYK, CD70, UNC93B1, PAG1, SP100, TXK

Caption: PPI network analysis. a, b The PPI analysis at STRING. c, d Cytoscape plug-ins cytoHubba analysis of candidate genes after PPI analysis. a, c Genes identified from adaptive immune response pathway. b, d Genes identified from herpes simplex virus 1 infection pathway. PPI, protein-protein interaction
Paper: HLA-DPA1 gene is a potential predictor with prognostic values in multiple myeloma. Jie Yang, et al. BMC Cancer. 2020;20:915. PMC7513295, F4
Pathway figure: PPI network analysis
